Equation: phenol + FADH2 + O2 = catechol + FAD + H2O + H(+)
Participants:
- phenol: CHEBI:15882; formula C6H6O, charge 0; SMILES Oc1ccccc1
- FADH2 [FADH2(2−)]: CHEBI:58307; formula C27H33N9O15P2, charge -2; SMILES Cc1cc2c(cc1C)N(C[C@H](O)[C@H](O)[C@H](O)COP(=O)([O-])OP(=O)([O-])OC[C@H]1O[C@@H](n3cnc4c(N)ncnc43)[C@H](O)[C@@H]1O)c1[nH]c(=O)[nH]c(=O)c1N2
- O2 [dioxygen]: CHEBI:15379; formula O2, charge 0; SMILES O=O
- catechol: CHEBI:18135; formula C6H6O2, charge 0; SMILES Oc1ccccc1O
- FAD [FAD(3−)]: CHEBI:57692; formula C27H30N9O15P2, charge -3; SMILES Cc1cc2nc3c(=O)[n-]c(=O)nc-3n(C[C@H](O)[C@H](O)[C@H](O)COP(=O)([O-])OP(=O)([O-])OC[C@H]3O[C@@H](n4cnc5c(N)ncnc54)[C@H](O)[C@@H]3O)c2cc1C
- H2O [water]: CHEBI:15377; formula H2O, charge 0; SMILES O
- H(+) [hydron]: CHEBI:15378; formula H, charge 1; SMILES [H+]
Reaction SMILES (left to right): OC1=CC=CC=C1.CC1=CC2=C(C=C1C)N(C[C@H](O)[C@H](O)[C@H](O)COP(=O)([O-])OP(=O)([O-])OC[C@H]1O[C@@H](N3C=NC4=C3N=CN=C4N)[C@H](O)[C@@H]1O)C1=C(N2)C(=O)NC(=O)N1.O=O>>OC1=C(O)C=CC=C1.CC1=CC2=C(C=C1C)N(C[C@H](O)[C@H](O)[C@H](O)COP(=O)([O-])OP(=O)([O-])OC[C@H]1O[C@@H](N3C=NC4=C3N=CN=C4N)[C@H](O)[C@@H]1O)C1=NC(=O)[N-]C(=O)C1=N2.[H]O[H].[H+]
Status: approved, chemically balanced.

Literature: PMID:12968028, PMID:14703520, PMID:19787347

Enzyme classification: EC 1.14.14.20, phenol 2-monooxygenase (FADH2)
Cross-references: MetaCyc RXN-17504; KEGG R11653
Rhea entry RHEA:49280.
